RET (Homo sapiens): relations recorded in PhosphoSitePlus

RET changes the state of PIK3R1 [PMID 1375946, 1381348, 1718989, 7499247, 7513258, 8383963 and 28 more].
RET controls phosphorylation of AFAP1L2 [PMID 18180459, 19060924, 20190765, 20736484, 21376226]; AKT1 [PMID 15994200, 20606012, 22322096, 38321204]; ATF4 [PMID 25795775]; DOK1 [PMID 10688886, 11551902, 15570572, 15592455, 16094384, 16153436 and 8 more]; MAPK1 [PMID 8155326, 9124279, 9482941, 9677429, 10206983, 10464310 and 810 more]; MAPK14 [PMID 7839144, 8622669, 10201954, 10644746, 10712263, 10747897 and 345 more]; MAPK3 [PMID 1835084, 7535768, 7687743, 8155326, 8444886, 8626767 and 946 more]; MAPK8 [PMID 7600581, 7600582, 7652575, 7839144, 8137421, 8805275 and 221 more]; MAPK9 [PMID 11062067, 11875080, 12221076, 12531896, 12660819, 15696170 and 71 more]; PDPK1 [PMID 11481331, 12738763, 16314505, 18024423]; PIK3R1 [PMID 16153436]; PLCG1 [PMID 8657103, 11839772, 12029091, 12601080, 12730118, 12952950 and 86 more]; PTK2 [PMID 7597091, 10208419, 10821872, 10958798, 11027591, 11035755 and 177 more].
RET has its phosphorylation controlled by PRKACA [PMID 11886862, 15966897, 17050626, 19369195, 20682772, 21983960 and 3 more]; PRKCA [PMID 22128160]; PTK2 [PMID 8637703, 10445857, 11713247, 11956105, 12444552, 14711813 and 16 more]; SRC [PMID 8637703, 10445857, 11713247, 11956105, 12444552, 14711813 and 16 more].
RET has its state changed by PRKACA [PMID 11886862, 15966897, 17050626, 19369195, 20682772, 21983960 and 3 more]; SRC [PMID 8637703, 10445857, 11713247, 11956105, 12444552, 14711813 and 17 more].